probable asparagine synthetase (PA2084); also called yucB; asnB

Organism: Pseudomonas aeruginosa PAO1
Location: Cytoplasmic
General function: metabolic process, asparagine biosynthetic process
Specific function: asparagine synthase (glutamine-hydrolyzing) activity

Gene Ontology:
Function: asparagine synthase (glutamine-hydrolyzing) activity
Process: metabolic process; asparagine biosynthetic process